decanoyl-CoA + (R)-carnitine = O-decanoyl-(R)-carnitine + CoA
Rhea reaction RHEA:44828

Participants:
- decanoyl-CoA [decanoyl-CoA(4−)]: CHEBI:61430; formula C31H50N7O17P3S, charge -4; SMILES CCCCCCCCCC(=O)SCCNC(=O)CCNC(=O)[C@H](O)C(C)(C)COP(=O)([O-])OP(=O)([O-])OC[C@H]1O[C@@H](n2cnc3c(N)ncnc32)[C@H](O)[C@@H]1OP(=O)([O-])[O-]
- (R)-carnitine: CHEBI:16347; formula C7H15NO3, charge 0; SMILES C[N+](C)(C)C[C@H](O)CC(=O)[O-]
- O-decanoyl-(R)-carnitine [O-decanoyl-L-carnitine]: CHEBI:28717; formula C17H33NO4, charge 0; SMILES CCCCCCCCCC(=O)O[C@H](CC(=O)[O-])C[N+](C)(C)C
- CoA [coenzyme A(4−)]: CHEBI:57287; formula C21H32N7O16P3S, charge -4; SMILES CC(C)(COP(=O)([O-])OP(=O)([O-])OC[C@H]1O[C@@H](n2cnc3c(N)ncnc32)[C@H](O)[C@@H]1OP(=O)([O-])[O-])[C@@H](O)C(=O)NCCC(=O)NCCS
Reaction SMILES (left to right): CCCCCCCCCC(=O)SCCNC(=O)CCNC(=O)[C@H](O)C(C)(C)COP(=O)([O-])OP(=O)([O-])OC[C@H]1O[C@@H](N2C=NC3=C(N)N=CN=C32)[C@H](O)[C@@H]1OP(=O)([O-])[O-].C[N+](C)(C)C[C@H](O)CC(=O)[O-]>>CCCCCCCCCC(=O)O[C@H](CC(=O)[O-])C[N+](C)(C)C.CC(C)(COP(=O)([O-])OP(=O)([O-])OC[C@H]1O[C@@H](N2C=NC3=C2N=CN=C3N)[C@H](O)[C@@H]1OP(=O)([O-])[O-])[C@@H](O)C(=O)NCCC(=O)NCCS
Status: approved, chemically balanced.
Cross-references: MetaCyc RXN-18371
Specific form of: a fatty acyl-CoA + (R)-carnitine = a fatty acyl-L-carnitine + CoA (RHEA:78751)

Enzymes curated in Swiss-Prot (12 proteins, 9 organisms):
- Homo sapiens (Human): CPT2, Carnitine O-palmitoyltransferase 2, mitochondrial (P23786; experimental; PMID:20538056); CRAT, Carnitine O-acetyltransferase (P43155; physiological direction left-to-right; experimental; PMID:23485643)
- Bos taurus (Bovine): CPT2, Carnitine O-palmitoyltransferase 2, mitochondrial (Q2KJB7; by similarity)
- Columba livia (Rock dove): CRAT, Carnitine O-acetyltransferase (P52826; physiological direction left-to-right; by similarity)
- Danio rerio (Zebrafish) (Brachydanio rerio): cpt2, Carnitine O-palmitoyltransferase 2, mitochondrial (Q5U3U3; by similarity)
- Macaca fascicularis (Crab-eating macaque) (Cynomolgus monkey): CPT2, Carnitine O-palmitoyltransferase 2, mitochondrial (Q60HG9; by similarity)
- Mus musculus (Mouse): Crat, Carnitine O-acetyltransferase (P47934; physiological direction left-to-right; by similarity); Cpt2, Carnitine O-palmitoyltransferase 2, mitochondrial (P52825; by similarity)
- Rattus norvegicus (Rat): Cpt2, Carnitine O-palmitoyltransferase 2, mitochondrial (P18886; by similarity); Crat, Carnitine O-acetyltransferase (Q704S8; physiological direction left-to-right; by similarity)
- Xenopus laevis (African clawed frog): cpt2, Carnitine O-palmitoyltransferase 2, mitochondrial (Q7ZXE1; by similarity)
- Xenopus tropicalis (Western clawed frog) (Silurana tropicalis): cpt2, Carnitine O-palmitoyltransferase 2, mitochondrial (Q6P4X5; by similarity)

Literature: PMID:23485643, PMID:20538056
